pathway: C5-Branched dibasic acid metabolism

ModelSEED model template for fungi. Each reaction is followed by the functional roles that bring it into a model.

L-threo-3-Methylaspartate <=> L-Glutamate (rxn00195; conditional)
2-Oxoglutarate + L-threo-3-Methylaspartate <=> L-Glutamate + Methyloxaloacetate (rxn02976; gapfilling)
CO2 + 2-Oxobutyrate <=> H+ + Methyloxaloacetate (rxn00736; conditional)
S-Citramalate <=> Pyruvate + Acetate (rxn00234; conditional)
Acetyl-CoA + S-Citramalate <=> Acetate + L-Citramalyl-CoA (rxn02257; conditional)
L-Citramalyl-CoA <=> H2O + Itaconyl-CoA (rxn01805; conditional)
ATP + CoA + Itaconate <=> ADP + Phosphate + Itaconyl-CoA (rxn01731; conditional)
Succinyl-CoA + Itaconate <=> Succinate + Itaconyl-CoA (rxn01734; conditional)
CoA + H+ + 2-Hydroxyglutarate <=> H2O + Glyoxalate + Propionyl-CoA (rxn00680; conditional)
H+ + cis-Aconitate <=> CO2 + Itaconate (rxn01605; conditional)
Succinyl-CoA + S-Citramalate <=> Succinate + L-Citramalyl-CoA (rxn02258; conditional)
S-Citramalate <=> H2O + Mesaconate (rxn02622; conditional)
  requires: (S)-2-methylmalate dehydratase (EC 4.2.1.34)
H2O + Mesaconate <=> L-threo-3-Methylmalate (rxn02623; gapfilling)
CoA + H+ + Mesaconate <=> H2O + Mesaconyl-CoA (rxn02624; gapfilling)
L-threo-3-Methylaspartate <=> NH3 + Mesaconate (rxn02625; conditional)
H2O + Citraconate <=> D-threo-3-Methylmalate (rxn02750; gapfilling)
ATP + NH3 + 4-Methylene-L-glutamate <=> PPi + AMP + H+ + 4-Methylene-L-glutamine (rxn01956; conditional)
H2O + 4-Methylene-L-glutamine <=> NH3 + 4-Methylene-L-glutamate (rxn01957; conditional)